2,3,4-Trioxycyclopentanone
KEGG compound C12261

## Properties
* Formula: C14H26O4Si
* Exact mass: 286.16
* Mol weight: 286.4393

## Cross-references
* PubChem: 14406
* ChEBI: 31068
* NIKKAJI: J1.415.765D
